CMP-5'-3-(aminopropyl)phosphonate (cpd31430) in ModelSEED biochemistry

formula C12H21N4O10P2, charge -1, mass 443.266; SMILES Nc1ccn([C@@H]2O[C@H](COP(=O)([O-])OP(=O)([O-])CCC[NH3+])[C@@H](O)[C@H]2O)c(=O)n1; InChIKey OGKREJFVUHDHTP-QCNRFFRDSA-M

MetaCyc CPD-15966

Formed in:
- CTP + H+ + 2-amino-4-phosphonobutanoate <=> CO2 + PPi + CMP-5'-3-(aminopropyl)phosphonate (rxn47210)
Consumed in:
- NADPH + O2 + CMP-5'-3-(aminopropyl)phosphonate => H2O + NADP + CMP-5'-N-hydroxy-3-(aminopropyl)phosphonate (rxn41149)